TRNA-queuosine biosynthesis in Burkholderia mallei (strain NCTC 10229)

Class: tRNA modification

Member: S-adenosylmethionine:tRNA ribosyltransferase-isomerase, gene queA (BMA10229_A1166), UniProt A2S5D2, EC 2.4.99.17
  7-aminomethyl-7-carbaguanosine(34) in tRNA + S-adenosyl-L-methionine = epoxyqueuosine(34) in tRNA + adenine + L-methionine + 2 H(+) [RHEA:32155]
  Location: Cytoplasm
  Evidence for the pathway: by sequence model
Member: NADPH-dependent 7-cyano-7-deazaguanine reductase, gene queF (BMA10229_A2311), UniProt A2S8K4, EC 1.7.1.13
  7-aminomethyl-7-carbaguanine + 2 NADP(+) = 7-cyano-7-carbaguanine + 2 NADPH + 3 H(+) [RHEA:13409]
  Location: Cytoplasm
  Function: Catalyzes the NADPH-dependent reduction of 7-cyano-7-deazaguanine (preQ0) to 7-aminomethyl-7-deazaguanine (preQ1).
  Evidence for the pathway: by sequence model
